Organism: Lupinus albus
Specific function: Sulfur-rich seed storage protein that remains undegraded at germination (PubMed:11406286). The uncleaved form exhibits some inhibitory activity against GH11 xylanase from T.longibrachiatum, more at pH 7 than at pH 5.3, but not against GH12 xyloglucan-specific endoglucanase (XEG) from A.aculeatus (PubMed:26741537). Binds to model phospholipid membranes containing dimyristoyl phosphatidylglycerol (DMPG), dioleoyl phosphatidic acid (DOPA) or mixture of dimyristoyl phosphatidylcholine and dimyristoyl phosphatidylglycerol (DMPC:DMPG), or mixture of dioleoyl phosphatidic acid and dioleoyl phosphatidylcholine (DOPC:DOPA) (PubMed:30312772).
Domains: TAXi_C (PF14541), TAXi_N (PF14543)

Associated metabolites:
Dimyristoyl phosphatidylglycerol

Gene Ontology:
Biological process: negative regulation of catalytic activity
Cellular component: extracellular space
Molecular function: enzyme inhibitor activity; protein self-association; aspartic-type endopeptidase activity

References:
PMID 11406286, PMID 20670643, PMID 19962718, PMID 21605639, PMID 21733318, PMID 24069245, PMID 24394732, PMID 24894193, PMID 26741537, PMID 28101822

Protein: Gamma conglutin 1 (gene CGAMMA, UniProt Q9FSH9, HMDBP13361); also called Conglutin gamma 32